GD1b
KEGG glycan G04443
Also called: (Gal)2 (Glc)1 (GlcNAc)1 (Neu5Ac)2 (Cer)1

[Properties]
- Mass: 1272.1 (Cer)
- Composition: (Gal)2 (Glc)1 (GlcNAc)1 (Neu5Ac)2 (Cer)1

[Cross-references]
- CCSD:
- GlyTouCan: G59611UV
- JCGGDB: JCGG-STR012200
